sigP regulon
Bacillus subtilis 168, CoryneRegNet 7

Regulator gene: BSU_14730, RNA polymerase ECF-type sigma factor

Targets (1):
Operon starting at BSU_14710
  - ylaA (BSU_14710), hypothetical protein: site TGTTTCATCTTGAAACTTTTTGAAAAGTCCGCTGTCTAACCGAATGAGGCCTTAA, experimental (DBTBS), PMID 16501307, 12644242
